# Aconitate hydratase, mitochondrial (ACO1, YLR304C, UniProt P19414); also called Aconitase, Citrate hydro-lyase

Organism: Saccharomyces cerevisiae S288C
EC: 4.2.1.3
Location: Mitochondrion. Cytoplasm.
General function: Involved in metabolic process
Specific function: Required for growth on nonfermentable carbon sources and for biosynthesis of glutamate

## Reactions
cis-aconitic acid + water <=> Isocitric acid [mitochondrion, cytoplasm]
Citric acid => water + cis-aconitic acid
cis-aconitic acid + water => D-threo-Isocitric acid
Citric acid <=> cis-aconitic acid + water

## Pathways
Glyoxylate cycle (PW002419); Citrate cycle (TCA cycle) (ec00020); Glyoxylate and dicarboxylate metabolism (ec00630)

## Metabolites
Isocitric acid; Citric acid; cis-aconitic acid; water; D-threo-Isocitric acid

## Gene Ontology
Function: catalytic activity; lyase activity; binding; metal cluster binding; iron-sulfur cluster binding; carbon-oxygen lyase activity; hydro-lyase activity; 4 iron, 4 sulfur cluster binding; aconitate hydratase activity
Process: tricarboxylic acid cycle; metabolic process; cellular metabolic process; cofactor metabolic process; coenzyme metabolic process; acetyl-CoA metabolic process; acetyl-CoA catabolic process

## References
PMID 1972545, PMID 9169871, PMID 14562106, PMID 17330950, PMID 17761666, PMID 18407956